Candidate Homo sapiens genes, from OCR of the figure and alias matching: TIRAP, MYD88, TRAF6, CD40, LTBR, OTULIN, OTUD7B, GRB2, USP8, TRADD, CAPS, TRAF2, TRAF3, USP4, YOD1, STAMBP, CYLD, USP7, TAB1, TAB2, RAF1, USP21, USP16, OTUB1, USP2, USP14, RELA, MTOR, PTEN, ELK1, ATF2, PAXX, SIKE1, SLMAP, USP11, UCHL1, USP5, USP22, USP13, ATXN3, PDK1, OTUD1, USP1, MST1, WWC2, WWC3, WWC1, SAV1, SMAD2, SMAD3, USP26, SMAD6, SMAD7, USP15, CTNNB1, APC, LATS2, LATS1, TSC1, USP9X, YAP1, OTUB2, SMAD4, USP19, OTUD5, USP32

Caption: Regulatory roles of the DUB family in signaling pathways. (A) The left panel illustrates the NF‐κB signaling pathway, while the right panel depicts the MAPK signaling pathway. In the NF‐κB pathway, DUB family members regulate key components such as TRAF6, IKK, and NF‐κB subunits (p50, RelA) either directly or indirectly. In the MAPK pathway, DUBs modulate components like MEK1/2, ERK1/2, and p38 MAPK, thereby influencing downstream gene expression and cellular responses. (B) The panels from left to right demonstrate the involvement of the DUB family in regulating the PI3K/Akt/mTOR, Wnt/β‐catenin, Hippo, and TGF‐β signaling pathways. Solid lines represent the direct regulation of key components within these pathways by DUB enzymes, whereas dashed lines indicate the indirect regulation through modulation of other substrates, which subsequently affect the key components and signal transduction within these pathways
Paper: Deubiquitinases as novel therapeutic targets for diseases. Yali Xian, et al. MedComm (2020). 2024 Dec;5(12). PMC11645450, F3
Pathway figure: Regulatory roles of the DUB family in signaling pathways
